Organism: Homo sapiens

Regulation collected from pathway and interaction resources:
- AR (Androgen receptor) regulates transcription of [this gene product] [HTRIdb; PMID 20610535]

Intercellular roles and location: intracellular

Target: METTL25
Identifier: Q8N6Q8
Protein name: Probable methyltransferase-like protein 25